A KEGG ortholog group

Reactions catalysed
* Pectate <=> 4-(4-Deoxy-alpha-D-gluc-4-enuronosyl)-D-galacturonate + Pectate (R02361)

Pathways
* Pentose and glucuronate interconversions (map00040)
* Metabolic pathways (map01100)
* Microbial metabolism in diverse environments (map01120)

Functional classification
* Enzymes > 4. Lyases > 4.2  Carbon-oxygen lyases > 4.2.2  Acting on polysaccharides > 4.2.2.2  pectate lyase
* Enzymes > 4. Lyases > 4.2  Carbon-oxygen lyases > 4.2.2  Acting on polysaccharides > 4.2.2.10  pectin lyase

Name of this ortholog: pectate lyase C
KEGG ortholog K19551
Symbol: pelC
EC: 4.2.2.2, 4.2.2.10

Genes in model organisms
* Bacillus subtilis subsp. subtilis 168: pelC

Cross-references
* GO: 0030570 0047490

References
* Soriano M et al. Pectate lyase C from Bacillus subtilis: a novel endo-cleaving enzyme with activity on highly methylated pectin. Microbiology 152:617-25 (2006) doi:10.1099/mic.0.28562-0
